P53 family members, such as p53, p63, and p73, some transcription factors, such as SP1 and CREB, and noncoding miRNAs, such as miR-144, miR-885-5p, and miR-101 regulate the transcription of TIGAR
Structure, regulation, and biological functions of TIGAR and its role in diseases. Jie Tang, et al. Acta Pharmacol Sin. 2021 Oct;42(10):1547-1555. PMC8463536, F3

P53, p63, and p73 regulate the transcription of TIGAR by acting on the binding sites of the TIGAR promoter. SP1 can increase TIGAR transcription by binding to the TIGAR promoter. CREB increases TIGAR transcription by binding to CPB. HIF1α promotes TIGAR expression by binding to HRE. MiRNAs such as miR-144, miR-101, and miR-885-5p act on the 3′-UTR or 5′-UTR of the TIGAR promoter to inhibit TIGAR expression. In addition, NSD2 regulates TIGAR expression through histone methylation. The Wnt signaling pathway regulates TIGAR expression via Myc.

Possible Homo sapiens genes, matched automatically to the figure's text: NSD2, TIGAR, MYC, SP1, HIF1A
